Reaction: UDP-N-acetyl-D-glucosamine + Lactosylceramide <=> UDP + Lc3Cer
KEGG reaction R05971

[Equation]
UDP-N-acetyl-D-glucosamine + Lactosylceramide <=> UDP + Lc3Cer

[Pathways]
  Glycosphingolipid biosynthesis - lacto and neolacto series (map00601)
  Metabolic pathways (map01100)

[Modules]
  Glycosphingolipid biosynthesis, lacto-series, LacCer => Lc4Cer (M00070)
  Glycosphingolipid biosynthesis, neolacto-series, LacCer => nLc4Cer (M00071)

[Enzymes]
  lactosylceramide 1,3-N-acetyl-beta-D-glucosaminyltransferase (EC 2.4.1.206)

[Orthologs]
  beta-1,3-N-acetylglucosaminyltransferase 5 (B3GNT5, K03766): human B3GNT5

[Comment]
  Same as: R04493
